Reaction: ATP + DNA + H2O <-> Phosphate + ADP + DNA + DNA (SABIO-RK)

Micrococcus luteus: type I site-specific deoxyribonuclease (EC 3.1.21.3). Source: Kinetic Studies of DNA Cleavage Reactions Catalyzed by an ATP-Dependent Deoxyribonuclease on a 27-MHz Quartz-Crystal Microbalance (PMID 15709738).
  - H2O + DNA + ATP => ADP + DNA + Phosphate + DNA; pH 7.9, 30 °C; Km(ATP) 1.1e-05 ± 1e-06 M, kcat 4000 ± 100 s^-1, kcat 3900 ± 200 s^-1, kcat 700 ± 100 s^-1, Km(ATP) 1.4e-05 ± 1e-06 M, Km(ATP) 1.5e-05 ± 1e-06 M